MNXR165363: oleoyl-[acyl-carrier-protein] hydrolase

Reaction: hexadecanoate (MNXM108) + a holo-[acyl carrier protein] domain within a fatty acid synthase (MNXM1096808) + H(+) (MNXM1) = O-(S-hexadecanoylpantetheine-4'-phosphoryl)-L-serine residue (MNXM728537) + H2O (WATER)
Mass and charge balanced.
Compounds:
- hexadecanoate (MNXM108; chebi:7896), C16H31O2, charge -1, SMILES CCCCCCCCCCCCCCCC(=O)[O-]
- a holo-[acyl carrier protein] domain within a fatty acid synthase (MNXM1096808; metacycM:Holo-Fatty-Acid-Synthase-ACPs), C14H25N3O8PS*2, charge -1, SMILES [*]N[C@@H](COP(=O)([O-])OCC(C)(C)[C@@H](O)C(=O)NCCC(=O)NCCS)C([*])=O
- H(+) (MNXM1; mnx:PROTON), H, charge 1, SMILES [H+]
- O-(S-hexadecanoylpantetheine-4'-phosphoryl)-L-serine residue (MNXM728537; chebi:78483), C30H55N3O9PS*2, charge -1, SMILES [*]N[C@@H](COP(=O)([O-])OCC(C)(C)[C@@H](O)C(=O)NCCC(=O)NCCSC(=O)CCCCCCCCCCCCCCC)C([*])=O
- H2O (WATER; mnx:WATER), H2O, charge 0, SMILES [H]O[H]
EC numbers: 3.1.2.14 (oleoyl-[acyl-carrier-protein] hydrolase)

The same reaction in each source database:
- MetaCyc RXN66-643: a palmitoyl-[acp domain within a fatty acid synthase] + H2O => palmitate + a holo-[acyl carrier protein] domain within a fatty acid synthase + H+
